Drug: Zinc histidine hydrate (JAN)
KEGG drug D12440
Also called: Zintus (TN)

Properties:
  Formula: (C6H8N3O2)2. Zn. 2H2O
  Exact mass: 408.0736
  Mol weight: 409.70

Efficacy:
  Supplement (zinc)

Interactions:
  DDI search

Classification:
  Therapeutic category of drugs in Japan > 3  Agents affecting metabolism > 32  Nutrients, tonics > 322  Mineral preparations > 3229  Others
  New drug approvals in Japan [br08318.html] > Drugs with new active ingredients
  New drug approvals in the USA, Europe and Japan [br08328.html] > Approval dates by FDA, EMA and PMDA

Comment:
  Therapeutic category: 3229
  Product: D12440<JP>

Cross-references:
  CAS: 36450-85-8
  PubChem: 497620853
